Pathway figure: TNF in the liver: targeting a central player in inflammation
Paper: TNF in the liver: targeting a central player in inflammation. Gisa Tiegs, et al. Semin Immunopathol. 2022;44(4):445-459. PMC9256556, F2
Automatic matches of the figure's words to Homo sapiens gene names (unchecked): TRADD, TRAF2, TRAF5, TRAF1, C2

Caption: Overview of the different functions of TNFR1 and TNFR2. TNFR1 is activated by sTNF and mTNF whereas TNFR2 is preferentially activated by mTNF. TNFR1 contains a death domain and can therefore execute cell death signals. TNFR1 signalling that leads to the activation of NFκB (cf. Fig. ) mediates inflammation as well as cell survival and proliferation. TNFR2 does not contain a death domain. Recruitment of TRAF1 and 2 as well as cIAP1 and 2 to the intracellular domain of TNFR2 results in canonical and, via activation of NFκB-inducing kinase (NIK), to non-canonical NFκB activation. Besides induction of inflammation, cell survival, and proliferation, TNFR2 was supposed to cooperate with TNFR1 to induce cell death by down-modulation of TRAF2 and cIAPs, thereby inhibiting the anti-apoptotic NFκB signalling pathway (not shown, see text). Moreover, it has been assumed that mTNF might function as receptor for an activating antibody, thereby inducing apoptosis by reverse signalling (see text)
